Curated chemical-gene interactions, Comparative Toxicogenomics Database
Organism: Homo sapiens

Effects on cell and tissue processes:
- [3'-O-(4-benzoyl)benzoyladenosine 5'-triphosphate results in increased pore-forming activity] which results in increased uptake of the compound, in HEK293 Cells (PMID 27481062)
- [Adenosine Triphosphate results in increased pore-forming activity] which results in increased uptake of the compound, in HEK293 Cells (PMID 27481062)
- ZINC09315614 inhibits the reaction [[3'-O-(4-benzoyl)benzoyladenosine 5'-triphosphate results in increased pore-forming activity] which results in increased uptake of the compound], in HEK293 Cells (PMID 27481062)
- ZINC09315614 inhibits the reaction [[Adenosine Triphosphate results in increased pore-forming activity] which results in increased uptake of the compound], in HEK293 Cells (PMID 27481062)
- ZINC58368839 inhibits the reaction [[3'-O-(4-benzoyl)benzoyladenosine 5'-triphosphate results in increased pore-forming activity] which results in increased uptake of the compound], in HEK293 Cells (PMID 27481062)
- ZINC67825876 inhibits the reaction [[3'-O-(4-benzoyl)benzoyladenosine 5'-triphosphate results in increased pore-forming activity] which results in increased uptake of the compound], in HEK293 Cells (PMID 27481062)

Compound: YO-PRO 1 (MeSH C089813)
